11-methyldodecanoyl-CoA + malonyl-CoA + H(+) = 3-oxoisopentadecanoyl-CoA + CO2 + CoA
Rhea reaction RHEA:35291

Left side:
- 11-methyldodecanoyl-CoA [isotridecanoyl-CoA(4−)]: CHEBI:71427; formula C34H56N7O17P3S, charge -4; SMILES CC(C)CCCCCCCCCC(=O)SCCNC(=O)CCNC(=O)[C@H](O)C(C)(C)COP(=O)([O-])OP(=O)([O-])OC[C@H]1O[C@@H](n2cnc3c(N)ncnc32)[C@H](O)[C@@H]1OP(=O)([O-])[O-]
- malonyl-CoA [malonyl-CoA(5−)]: CHEBI:57384; formula C24H33N7O19P3S, charge -5; SMILES CC(C)(COP(=O)([O-])OP(=O)([O-])OC[C@H]1O[C@@H](n2cnc3c(N)ncnc32)[C@H](O)[C@@H]1OP(=O)([O-])[O-])[C@@H](O)C(=O)NCCC(=O)NCCSC(=O)CC(=O)[O-]
- H(+) [hydron]: CHEBI:15378; formula H, charge 1; SMILES [H+]
Right side:
- 3-oxoisopentadecanoyl-CoA [3-oxoisopentadecanoyl-CoA(4−)]: CHEBI:71430; formula C36H58N7O18P3S, charge -4; SMILES CC(C)CCCCCCCCCC(=O)CC(=O)SCCNC(=O)CCNC(=O)[C@H](O)C(C)(C)COP(=O)([O-])OP(=O)([O-])OC[C@H]1O[C@@H](n2cnc3c(N)ncnc32)[C@H](O)[C@@H]1OP(=O)([O-])[O-]
- CO2 [carbon dioxide]: CHEBI:16526; formula CO2, charge 0; SMILES O=C=O
- CoA [coenzyme A(4−)]: CHEBI:57287; formula C21H32N7O16P3S, charge -4; SMILES CC(C)(COP(=O)([O-])OP(=O)([O-])OC[C@H]1O[C@@H](n2cnc3c(N)ncnc32)[C@H](O)[C@@H]1OP(=O)([O-])[O-])[C@@H](O)C(=O)NCCC(=O)NCCS
Reaction SMILES (left to right): CC(C)CCCCCCCCCC(=O)SCCNC(=O)CCNC(=O)[C@H](O)C(C)(C)COP(=O)([O-])OP(=O)([O-])OC[C@H]1O[C@@H](N2C=NC3=C2N=CN=C3N)[C@H](O)[C@@H]1OP(=O)([O-])[O-].CC(C)(COP(=O)([O-])OP(=O)([O-])OC[C@H]1O[C@@H](N2C=NC3=C2N=CN=C3N)[C@H](O)[C@@H]1OP(=O)([O-])[O-])[C@@H](O)C(=O)NCCC(=O)NCCSC(=O)CC(=O)[O-].[H+]>>CC(C)CCCCCCCCCC(=O)CC(=O)SCCNC(=O)CCNC(=O)[C@H](O)C(C)(C)COP(=O)([O-])OP(=O)([O-])OC[C@H]1O[C@@H](N2C=NC3=C2N=CN=C3N)[C@H](O)[C@@H]1OP(=O)([O-])[O-].O=C=O.CC(C)(COP(=O)([O-])OP(=O)([O-])OC[C@H]1O[C@@H](N2C=NC3=C2N=CN=C3N)[C@H](O)[C@@H]1OP(=O)([O-])[O-])[C@@H](O)C(=O)NCCC(=O)NCCS
Status: approved, chemically balanced.
Specific form of: an acyl-CoA + malonyl-CoA + H(+) = a 3-oxoacyl-CoA + CO2 + CoA (RHEA:50252)

Enzymes curated in Swiss-Prot (1 proteins, 1 organisms):
- Caenorhabditis elegans: elo-5, Long chain fatty acid elongase 5 (Q20300; physiological direction left-to-right; experimental; PMID:15340492)

Literature: PMID:15340492
